DNMBP: pathway-derived functional interactions
Reactome functional interaction network. Organism: Homo sapiens.

DNMBP acts on [activation, catalysis] CDC42.